Caption: The proposed mechanism through which Fucoidan-Sargassum impedes invadopodia formation in HCCLM3 cells. Fucoidan-Sargassum deactivates integrin αVβ3, thereby disabling the Src kinase signaling pathway and downregulating key proteins related to invadopodia formation.
Paper: Antimetastatic Effect of Fucoidan-Sargassum against Liver Cancer Cell Invadopodia Formation via Targeting Integrin αVβ3 and Mediating αVβ3/Src/E2F1 Signaling. Ting-Jia Pan, et al. J Cancer. 2019;10(20):4777-4792. PMC6775528, F6
Pathway figure: Proposed mechanism through which Fucoidan-Sargassum impedes invadopodia formation in HCCLM3 cells
